MNXR159223: Lysophospholipase(C20:4)

Reaction: Lysophosphatidyl choline(plasmodium,C20:4) + H2O = (5Z,8Z,11Z,14Z)-eicosatetraenoate + sn-glycerol 3-phosphocholine
Not balanced or not checked.
Compounds:
- Lysophosphatidyl choline(plasmodium,C20:4) (MNXM1093305; biggM:lpchol_pf_20_4)
- H2O (WATER; mnx:WATER), H2O, charge 0, SMILES [H]O[H]
- (5Z,8Z,11Z,14Z)-eicosatetraenoate (MNXM1107770; chebi:32395), C20H31O2, charge -1, SMILES CCCCC/C=C\C/C=C\C/C=C\C/C=C\CCCC(=O)[O-]
- sn-glycerol 3-phosphocholine (MNXM1369256; chebi:16870), C8H20NO6P, charge 0, SMILES C[N+](C)(C)CCOP(=O)([O-])OC[C@H](O)CO

The same reaction in each source database:
- BiGG LPASE_20_5 (Lysophospholipase(C20:4)): Sn-Glycero-3-phosphocholine + H+ + Arachidonic acid = H2O H2O + Lysophosphatidyl choline(plasmodium,C20:4)
